# Chlorbicyclen
KEGG compound C18959

Properties
  Formula: C9H6Cl8
  Exact mass: 393.7978
  Mol weight: 397.7679

Classification
  Pesticides > Obsolete pesticides > Insecticides > Organochlorine insecticides

Cross-references
  CAS: 2550-75-6
  PubChem: 124489631
  ChEBI: 82098
